Ighd (MGI:MGI:96447)
GO-CAM causal activity model. Organism: Mus musculus.

Annotated activities:
- Ighd has antigen binding [PMID 8418208]
- Ighd acts causally upstream of or within regulation of immune response [PMID 8418208]
- Ighd acts causally upstream of or within positive regulation of B cell proliferation [PMID 8666928]
- Ighd acts causally upstream of or within somatic hypermutation of immunoglobulin genes [PMID 8418208]
- Ighd acts causally upstream of or within immunoglobulin mediated immune response [PMID 8418208]
Other statements:
- Ighd (located in external side of plasma membrane (part of B cell)) [PMID 10072077]
- Ighd (located in external side of plasma membrane (part of B cell; part of lymph node)) [PMID 7477352]
- Ighd (located in external side of plasma membrane (part of B cell; part of peritoneal cavity)) [PMID 7477352]
- Ighd (located in external side of plasma membrane (part of B cell; part of spleen)) [PMID 7477352]
- Ighd (located in external side of plasma membrane (part of spleen)) [PMID 15909309]
- Ighd (located in external side of plasma membrane (part of splenocyte)) [PMID 14557413]
- Ighd (located in external side of plasma membrane) [PMID 8418208]
- Ighd (part of B cell receptor complex (located in B cell (part of lymph node))) [PMID 7477352]
- Ighd (part of B cell receptor complex (located in B cell (part of peritoneal cavity))) [PMID 7477352]
- Ighd (part of B cell receptor complex (located in B cell (part of spleen))) [PMID 7477352]
- Ighd (part of B cell receptor complex (part of B cell)) [PMID 10704460]
- Ighd (part of B cell receptor complex (part of splenocyte)) [PMID 14557413]
- Ighd (part of B cell receptor complex) [PMID 14662849]